Compound: Balsoxine
KEGG compound C10572
Also called: 2-Phenyl-5-(3,4-dimethoxyphenyl)oxazole

[Properties]
  Formula: C17H15NO3
  Exact mass: 281.1052
  Mol weight: 281.30

[Cross-references]
  CAS: 70216-32-9
  PubChem: 12755
  ChEBI: 2989
  KNApSAcK: C00002317
  NIKKAJI: J19.290B
